Data on one enzyme class from the literature (BRENDA)
Substrates and products in Priestia aryabhattai: 6-deoxy-6-sulfo-D-fructose + D-erythrose 4-phosphate -> (2S)-3-sulfolactaldehyde + D-sedoheptulose 7-phosphate [Frommeyer 2020]; 6-deoxy-6-sulfo-D-fructose + D-glyceraldehyde 3-phosphate -> (2S)-3-sulfolactaldehyde + beta-D-fructofuranose 6-phosphate [Frommeyer 2020]
Function in Priestia aryabhattai: physiological function (involved in degradation of sulfoquinovose. An isomerase converts sulfoquinovose to 6-deoxy-6-sulfofructose, transaldolase SftT enzyme cleaves the 6-deoxy-6-sulfofructose to 3-sulfolactaldehyde, while the non-sulfonated C3-(glycerone)-moiety is transferred to an acceptor molecule, glyceraldehyde phosphate, yielding fructose-6-phosphate) [Frommeyer 2020]
Cloning in Priestia aryabhattai: expression in Escherichia coli [Frommeyer 2020]
Substrates and products in Priestia aryabhattai DSM 104036: 6-deoxy-6-sulfo-D-fructose + D-erythrose 4-phosphate -> (2S)-3-sulfolactaldehyde + D-sedoheptulose 7-phosphate [Frommeyer 2020]; 6-deoxy-6-sulfo-D-fructose + D-glyceraldehyde 3-phosphate -> (2S)-3-sulfolactaldehyde + beta-D-fructofuranose 6-phosphate [Frommeyer 2020]

Enzyme: EC 2.2.1.14: 6-deoxy-6-sulfo-D-fructose transaldolase.
MetaCyc pathways: sulfoquinovose degradation III
Protein in Priestia aryabhattai: studied in [Frommeyer 2020]
Names used in Priestia aryabhattai: Ga0111075_10031320 (locus tag) [Frommeyer 2020]; sftT [Frommeyer 2020]
Protein in Priestia aryabhattai DSM 104036: studied in [Frommeyer 2020]

References:
[Frommeyer 2020] Frommeyer, B.; Fiedler, A.; Oehler, S.; Hanson, B.; Loy, A.; Franchini, P.; Spiteller, D.; Schleheck, D. Environmental and intestinal phylum Firmicutes bacteria metabolize the plant sugar sulfoquinovose via a 6-deoxy-6-sulfofructose transaldolase pathway (2020), iScience, 23, 101510 .